Organism: Dendrobium crumenatum (Tropical pigeon orchid)

Sub-pathway: S-adenosyl-L-methionine from L-methionine
Step 1 of 1: S-adenosylmethionine synthase, gene SAMS, UniProt Q944U4, EC 2.5.1.6
  L-methionine + ATP + H2O = S-adenosyl-L-methionine + phosphate + diphosphate [RHEA:21080]
  Cofactors: Mn(2+), Mg(2+), Co(2+), K(+)
  Location: Cytoplasm
  Function: Catalyzes the formation of S-adenosylmethionine from methionine and ATP. The reaction comprises two steps that are both catalyzed by the same enzyme: formation of S-adenosylmethionine (AdoMet) and triphosphate, and subsequent hydrolysis of the triphosphate.
  Evidence for the pathway: by similarity

Pathway: S-adenosyl-L-methionine biosynthesis (amino-acid biosynthesis) in Dendrobium crumenatum (Tropical pigeon orchid).
